4-(5-benzo(1,3)dioxol-5-yl-4-pyridin-2-yl-1H-imidazol-2-yl)benzamide (part 1 of 119)
Homo sapiens, Comparative Toxicogenomics Database, MeSH C459179

4-(5-benzo(1,3)dioxol-5-yl-4-pyridin-2-yl-1H-imidazol-2-yl)benzamide results in increased expression of protein:
- ACADVL, ALCAM, AP1B1, AP2A1, AP2A2, APMAP, BCAM, BLK, BSG, CADM1, CD59, CDC42, CDH3, CGN, CLD3, CLD6, CTNNA1, CTNND1, CTSZ, CXADR, DCD, DSG2, DSP, ECHS1, EFNB2, EPB41L5, EPCAM, EPHA4, EPHB4, F11R, FGR, GFAP, GNAI1, GNAI2, GNAI3, GPX1, GPX7, GSTK1, HADHA, HADHB, HBB, HCK, HMOX2, HSD17B10, IGF2BP1, IGF2BP2, ILF3, ITGA6, ITGB1, JUP, KDSR, KRT1, KRT13, KRT17, KRT18, KRT19, KRT5, KRT7, KRT77, KRT8, LAMC1, LIN7A, LYN, MARCKS, MDK, MIF, MLEC, ORMDL1, PAK4, PALS1, PGRMC1, PKP2, PKP4, PNPLA6, PRDX6, PROM1, PSEN1, PTK7, RAB13, RTN4, SCP2, SEMA4C, SERBP1, SLC2A3, SOD2, TFRC, TJP1, TJP2, TJP3, TNFRSF10B, TP63, YES1 (PMID 25670856)
- HMOX1, NFE2L2 (PMID 30804470)
- BST2 (PMID 23840623)

4-(5-benzo(1,3)dioxol-5-yl-4-pyridin-2-yl-1H-imidazol-2-yl)benzamide results in increased expression of mRNA:
- CGB3, CSH1, HSD3B1, ITGA1, PECAM1, PLAU, PSG9, TBX4 (PMID 25670856)

4-(5-benzo(1,3)dioxol-5-yl-4-pyridin-2-yl-1H-imidazol-2-yl)benzamide affects the expression of mRNA:
- CDX2, ELF5, MSI1, TBXT (PMID 25670856)

4-(5-benzo(1,3)dioxol-5-yl-4-pyridin-2-yl-1H-imidazol-2-yl)benzamide results in decreased expression of mRNA:
- KDR, NES, OLIG3 (PMID 25670856)
- GREM1 (PMID 17975199)

4-(5-benzo(1,3)dioxol-5-yl-4-pyridin-2-yl-1H-imidazol-2-yl)benzamide results in increased phosphorylation of protein:
- MAPK1, MAPK3 (PMID 25670856)

4-(5-benzo(1,3)dioxol-5-yl-4-pyridin-2-yl-1H-imidazol-2-yl)benzamide results in decreased methylation of promoter:
- ELF5 (PMID 25670856)

4-(5-benzo(1,3)dioxol-5-yl-4-pyridin-2-yl-1H-imidazol-2-yl)benzamide affects the phosphorylation of protein:
- SMAD2 (PMID 22363485)

4-(5-benzo(1,3)dioxol-5-yl-4-pyridin-2-yl-1H-imidazol-2-yl)benzamide results in decreased localization of protein:
- SOX17 (PMID 24154490)

4-(5-benzo(1,3)dioxol-5-yl-4-pyridin-2-yl-1H-imidazol-2-yl)benzamide results in decreased activity of protein:
- TGFBR1 (PMID 15811853)

4-(5-benzo(1,3)dioxol-5-yl-4-pyridin-2-yl-1H-imidazol-2-yl)benzamide results in decreased expression of protein:
- WNT5A (PMID 19901340)

Interactions in context:
- [NOG protein co-treated with mercuric bromide co-treated with dorsomorphin co-treated with 4-(5-benzo(1,3)dioxol-5-yl-4-pyridin-2-yl-1H-imidazol-2-yl)benzamide] results in decreased expression of A1BG mRNA (PMID 27188386)
- [NOG protein co-treated with Phenylmercuric Acetate co-treated with dorsomorphin co-treated with 4-(5-benzo(1,3)dioxol-5-yl-4-pyridin-2-yl-1H-imidazol-2-yl)benzamide] results in decreased expression of A1BG mRNA (PMID 27188386)
- [LDN 193189 co-treated with 4-(5-benzo(1,3)dioxol-5-yl-4-pyridin-2-yl-1H-imidazol-2-yl)benzamide co-treated with EGF protein co-treated with FGF2 protein] results in increased expression of A2M mRNA (PMID 34480604)
- [NOG protein co-treated with Phenylmercuric Acetate co-treated with dorsomorphin co-treated with 4-(5-benzo(1,3)dioxol-5-yl-4-pyridin-2-yl-1H-imidazol-2-yl)benzamide] results in increased expression of A2M mRNA (PMID 27188386)
- [NOG protein co-treated with Valproic Acid co-treated with dorsomorphin co-treated with 4-(5-benzo(1,3)dioxol-5-yl-4-pyridin-2-yl-1H-imidazol-2-yl)benzamide] results in decreased expression of A2M-AS1 mRNA (PMID 27188386)
- [LDN 193189 co-treated with 4-(5-benzo(1,3)dioxol-5-yl-4-pyridin-2-yl-1H-imidazol-2-yl)benzamide co-treated with FGF2 protein] results in decreased expression of AAAS protein (PMID 37664457)
- [NOG protein co-treated with Phenylmercuric Acetate co-treated with dorsomorphin co-treated with 4-(5-benzo(1,3)dioxol-5-yl-4-pyridin-2-yl-1H-imidazol-2-yl)benzamide] results in increased expression of AAGAB mRNA (PMID 27188386)
- [NOG protein co-treated with entinostat co-treated with dorsomorphin co-treated with 4-(5-benzo(1,3)dioxol-5-yl-4-pyridin-2-yl-1H-imidazol-2-yl)benzamide] results in increased expression of AAK1 mRNA (PMID 27188386)
- [NOG protein co-treated with Phenylmercuric Acetate co-treated with dorsomorphin co-treated with 4-(5-benzo(1,3)dioxol-5-yl-4-pyridin-2-yl-1H-imidazol-2-yl)benzamide] results in increased expression of AAK1 mRNA (PMID 27188386)
- [NOG protein co-treated with trichostatin A co-treated with dorsomorphin co-treated with 4-(5-benzo(1,3)dioxol-5-yl-4-pyridin-2-yl-1H-imidazol-2-yl)benzamide] results in increased expression of AAK1 mRNA (PMID 27188386)
- [NOG protein co-treated with Valproic Acid co-treated with dorsomorphin co-treated with 4-(5-benzo(1,3)dioxol-5-yl-4-pyridin-2-yl-1H-imidazol-2-yl)benzamide] results in increased expression of AAK1 mRNA (PMID 27188386)
- [LDN 193189 co-treated with 4-(5-benzo(1,3)dioxol-5-yl-4-pyridin-2-yl-1H-imidazol-2-yl)benzamide co-treated with FGF2 protein] results in decreased expression of AARS1 protein (PMID 37664457)
- [NOG protein co-treated with entinostat co-treated with dorsomorphin co-treated with 4-(5-benzo(1,3)dioxol-5-yl-4-pyridin-2-yl-1H-imidazol-2-yl)benzamide] results in increased expression of AARS1 mRNA (PMID 27188386)
- [LDN 193189 co-treated with 4-(5-benzo(1,3)dioxol-5-yl-4-pyridin-2-yl-1H-imidazol-2-yl)benzamide co-treated with FGF2 protein] results in increased expression of AARSD1 protein (PMID 37664457)
- [LDN 193189 co-treated with 4-(5-benzo(1,3)dioxol-5-yl-4-pyridin-2-yl-1H-imidazol-2-yl)benzamide co-treated with FGF2 protein] results in decreased expression of AASS protein (PMID 37664457)
- [NOG protein co-treated with Phenylmercuric Acetate co-treated with dorsomorphin co-treated with 4-(5-benzo(1,3)dioxol-5-yl-4-pyridin-2-yl-1H-imidazol-2-yl)benzamide] results in decreased expression of AASS mRNA (PMID 27188386)
- [NOG protein co-treated with entinostat co-treated with dorsomorphin co-treated with 4-(5-benzo(1,3)dioxol-5-yl-4-pyridin-2-yl-1H-imidazol-2-yl)benzamide] results in increased expression of ABAT mRNA (PMID 27188386)
- [NOG protein co-treated with Panobinostat co-treated with dorsomorphin co-treated with 4-(5-benzo(1,3)dioxol-5-yl-4-pyridin-2-yl-1H-imidazol-2-yl)benzamide] results in increased expression of ABAT mRNA (PMID 27188386)
- [NOG protein co-treated with Phenylmercuric Acetate co-treated with dorsomorphin co-treated with 4-(5-benzo(1,3)dioxol-5-yl-4-pyridin-2-yl-1H-imidazol-2-yl)benzamide] results in increased expression of ABAT mRNA (PMID 27188386)
- [NOG protein co-treated with trichostatin A co-treated with dorsomorphin co-treated with 4-(5-benzo(1,3)dioxol-5-yl-4-pyridin-2-yl-1H-imidazol-2-yl)benzamide] results in increased expression of ABAT mRNA (PMID 27188386)
- [NOG protein co-treated with Valproic Acid co-treated with dorsomorphin co-treated with 4-(5-benzo(1,3)dioxol-5-yl-4-pyridin-2-yl-1H-imidazol-2-yl)benzamide] results in increased expression of ABAT mRNA (PMID 27188386)
- [NOG protein co-treated with Vorinostat co-treated with dorsomorphin co-treated with 4-(5-benzo(1,3)dioxol-5-yl-4-pyridin-2-yl-1H-imidazol-2-yl)benzamide] results in increased expression of ABAT mRNA (PMID 27188386)
- [NOG protein co-treated with Phenylmercuric Acetate co-treated with dorsomorphin co-treated with 4-(5-benzo(1,3)dioxol-5-yl-4-pyridin-2-yl-1H-imidazol-2-yl)benzamide] results in increased expression of ABCA1 mRNA (PMID 27188386)
- [NOG protein co-treated with Phenylmercuric Acetate co-treated with dorsomorphin co-treated with 4-(5-benzo(1,3)dioxol-5-yl-4-pyridin-2-yl-1H-imidazol-2-yl)benzamide] results in increased expression of ABCA13 mRNA (PMID 27188386)
- [NOG protein co-treated with Valproic Acid co-treated with dorsomorphin co-treated with 4-(5-benzo(1,3)dioxol-5-yl-4-pyridin-2-yl-1H-imidazol-2-yl)benzamide] results in increased expression of ABCA13 mRNA (PMID 27188386)
- [NOG protein co-treated with entinostat co-treated with dorsomorphin co-treated with 4-(5-benzo(1,3)dioxol-5-yl-4-pyridin-2-yl-1H-imidazol-2-yl)benzamide] results in decreased expression of ABCA5 mRNA (PMID 27188386)
- [NOG protein co-treated with Panobinostat co-treated with dorsomorphin co-treated with 4-(5-benzo(1,3)dioxol-5-yl-4-pyridin-2-yl-1H-imidazol-2-yl)benzamide] results in decreased expression of ABCA5 mRNA (PMID 27188386)
- [NOG protein co-treated with trichostatin A co-treated with dorsomorphin co-treated with 4-(5-benzo(1,3)dioxol-5-yl-4-pyridin-2-yl-1H-imidazol-2-yl)benzamide] results in decreased expression of ABCA5 mRNA (PMID 27188386)
- [NOG protein co-treated with Valproic Acid co-treated with dorsomorphin co-treated with 4-(5-benzo(1,3)dioxol-5-yl-4-pyridin-2-yl-1H-imidazol-2-yl)benzamide] results in decreased expression of ABCA5 mRNA (PMID 27188386)
- [NOG protein co-treated with Valproic Acid co-treated with dorsomorphin co-treated with 4-(5-benzo(1,3)dioxol-5-yl-4-pyridin-2-yl-1H-imidazol-2-yl)benzamide] results in increased expression of ABCB4 mRNA (PMID 27188386)
- [NOG protein co-treated with mercuric bromide co-treated with dorsomorphin co-treated with 4-(5-benzo(1,3)dioxol-5-yl-4-pyridin-2-yl-1H-imidazol-2-yl)benzamide] results in increased expression of ABCB6 mRNA (PMID 27188386)
- [NOG protein co-treated with p-Chloromercuribenzoic Acid co-treated with dorsomorphin co-treated with 4-(5-benzo(1,3)dioxol-5-yl-4-pyridin-2-yl-1H-imidazol-2-yl)benzamide] results in increased expression of ABCB6 mRNA (PMID 27188386)
- [NOG protein co-treated with Phenylmercuric Acetate co-treated with dorsomorphin co-treated with 4-(5-benzo(1,3)dioxol-5-yl-4-pyridin-2-yl-1H-imidazol-2-yl)benzamide] results in increased expression of ABCB6 mRNA (PMID 27188386)
- [NOG protein co-treated with Valproic Acid co-treated with dorsomorphin co-treated with 4-(5-benzo(1,3)dioxol-5-yl-4-pyridin-2-yl-1H-imidazol-2-yl)benzamide] results in increased expression of ABCB6 mRNA (PMID 27188386)
- [LDN 193189 co-treated with 4-(5-benzo(1,3)dioxol-5-yl-4-pyridin-2-yl-1H-imidazol-2-yl)benzamide co-treated with EGF protein co-treated with FGF2 protein] results in decreased expression of ABCC1 mRNA (PMID 34480604)
- [NOG protein co-treated with mercuric bromide co-treated with dorsomorphin co-treated with 4-(5-benzo(1,3)dioxol-5-yl-4-pyridin-2-yl-1H-imidazol-2-yl)benzamide] results in decreased expression of ABCC4 mRNA (PMID 27188386)
- [NOG protein co-treated with p-Chloromercuribenzoic Acid co-treated with dorsomorphin co-treated with 4-(5-benzo(1,3)dioxol-5-yl-4-pyridin-2-yl-1H-imidazol-2-yl)benzamide] results in decreased expression of ABCC4 mRNA (PMID 27188386)
- [NOG protein co-treated with Phenylmercuric Acetate co-treated with dorsomorphin co-treated with 4-(5-benzo(1,3)dioxol-5-yl-4-pyridin-2-yl-1H-imidazol-2-yl)benzamide] results in decreased expression of ABCC4 mRNA (PMID 27188386)
- [NOG protein co-treated with Valproic Acid co-treated with dorsomorphin co-treated with 4-(5-benzo(1,3)dioxol-5-yl-4-pyridin-2-yl-1H-imidazol-2-yl)benzamide] results in increased expression of ABCC4 mRNA (PMID 27188386)
- [NOG protein co-treated with entinostat co-treated with dorsomorphin co-treated with 4-(5-benzo(1,3)dioxol-5-yl-4-pyridin-2-yl-1H-imidazol-2-yl)benzamide] results in increased expression of ABCC6P1 mRNA (PMID 27188386)
- [NOG protein co-treated with Phenylmercuric Acetate co-treated with dorsomorphin co-treated with 4-(5-benzo(1,3)dioxol-5-yl-4-pyridin-2-yl-1H-imidazol-2-yl)benzamide] results in increased expression of ABCD3 mRNA (PMID 27188386)
- [NOG protein co-treated with Valproic Acid co-treated with dorsomorphin co-treated with 4-(5-benzo(1,3)dioxol-5-yl-4-pyridin-2-yl-1H-imidazol-2-yl)benzamide] results in increased expression of ABCD3 mRNA (PMID 27188386)
- [LDN 193189 co-treated with 4-(5-benzo(1,3)dioxol-5-yl-4-pyridin-2-yl-1H-imidazol-2-yl)benzamide co-treated with FGF2 protein] results in decreased expression of ABCE1 protein (PMID 37664457)
- [LDN 193189 co-treated with 4-(5-benzo(1,3)dioxol-5-yl-4-pyridin-2-yl-1H-imidazol-2-yl)benzamide co-treated with FGF2 protein] results in decreased expression of ABCF1 protein (PMID 37664457)
- [NOG protein co-treated with mercuric bromide co-treated with dorsomorphin co-treated with 4-(5-benzo(1,3)dioxol-5-yl-4-pyridin-2-yl-1H-imidazol-2-yl)benzamide] results in increased expression of ABCG2 mRNA (PMID 27188386)
- [NOG protein co-treated with Panobinostat co-treated with dorsomorphin co-treated with 4-(5-benzo(1,3)dioxol-5-yl-4-pyridin-2-yl-1H-imidazol-2-yl)benzamide] results in increased expression of ABCG2 mRNA (PMID 27188386)
- [NOG protein co-treated with p-Chloromercuribenzoic Acid co-treated with dorsomorphin co-treated with 4-(5-benzo(1,3)dioxol-5-yl-4-pyridin-2-yl-1H-imidazol-2-yl)benzamide] results in increased expression of ABCG2 mRNA (PMID 27188386)
- [NOG protein co-treated with Phenylmercuric Acetate co-treated with dorsomorphin co-treated with 4-(5-benzo(1,3)dioxol-5-yl-4-pyridin-2-yl-1H-imidazol-2-yl)benzamide] results in increased expression of ABCG2 mRNA (PMID 27188386)
- [NOG protein co-treated with trichostatin A co-treated with dorsomorphin co-treated with 4-(5-benzo(1,3)dioxol-5-yl-4-pyridin-2-yl-1H-imidazol-2-yl)benzamide] results in increased expression of ABCG2 mRNA (PMID 27188386)
- [NOG protein co-treated with Valproic Acid co-treated with dorsomorphin co-treated with 4-(5-benzo(1,3)dioxol-5-yl-4-pyridin-2-yl-1H-imidazol-2-yl)benzamide] results in increased expression of ABCG2 mRNA (PMID 27188386)
- [NOG protein co-treated with Valproic Acid co-treated with dorsomorphin co-treated with 4-(5-benzo(1,3)dioxol-5-yl-4-pyridin-2-yl-1H-imidazol-2-yl)benzamide] results in increased expression of ABHD11 mRNA (PMID 27188386)
- [NOG protein co-treated with Phenylmercuric Acetate co-treated with dorsomorphin co-treated with 4-(5-benzo(1,3)dioxol-5-yl-4-pyridin-2-yl-1H-imidazol-2-yl)benzamide] results in increased expression of ABHD12 mRNA (PMID 27188386)
- [NOG protein co-treated with Valproic Acid co-treated with dorsomorphin co-treated with 4-(5-benzo(1,3)dioxol-5-yl-4-pyridin-2-yl-1H-imidazol-2-yl)benzamide] results in increased expression of ABHD12 mRNA (PMID 27188386)
- [NOG protein co-treated with trichostatin A co-treated with dorsomorphin co-treated with 4-(5-benzo(1,3)dioxol-5-yl-4-pyridin-2-yl-1H-imidazol-2-yl)benzamide] results in decreased expression of ABHD13 mRNA (PMID 27188386)
- [NOG protein co-treated with mercuric bromide co-treated with dorsomorphin co-treated with 4-(5-benzo(1,3)dioxol-5-yl-4-pyridin-2-yl-1H-imidazol-2-yl)benzamide] results in decreased expression of ABHD14A mRNA (PMID 27188386)
- [NOG protein co-treated with Panobinostat co-treated with dorsomorphin co-treated with 4-(5-benzo(1,3)dioxol-5-yl-4-pyridin-2-yl-1H-imidazol-2-yl)benzamide] results in decreased expression of ABHD14A mRNA (PMID 27188386)
- [NOG protein co-treated with p-Chloromercuribenzoic Acid co-treated with dorsomorphin co-treated with 4-(5-benzo(1,3)dioxol-5-yl-4-pyridin-2-yl-1H-imidazol-2-yl)benzamide] results in decreased expression of ABHD14A mRNA (PMID 27188386)
- [NOG protein co-treated with Phenylmercuric Acetate co-treated with dorsomorphin co-treated with 4-(5-benzo(1,3)dioxol-5-yl-4-pyridin-2-yl-1H-imidazol-2-yl)benzamide] results in decreased expression of ABHD14A mRNA (PMID 27188386)
- [NOG protein co-treated with Valproic Acid co-treated with dorsomorphin co-treated with 4-(5-benzo(1,3)dioxol-5-yl-4-pyridin-2-yl-1H-imidazol-2-yl)benzamide] results in decreased expression of ABHD14A mRNA (PMID 27188386)
- [NOG protein co-treated with Phenylmercuric Acetate co-treated with dorsomorphin co-treated with 4-(5-benzo(1,3)dioxol-5-yl-4-pyridin-2-yl-1H-imidazol-2-yl)benzamide] results in decreased expression of ABHD17B mRNA (PMID 27188386)
- [NOG protein co-treated with Valproic Acid co-treated with dorsomorphin co-treated with 4-(5-benzo(1,3)dioxol-5-yl-4-pyridin-2-yl-1H-imidazol-2-yl)benzamide] results in decreased expression of ABHD17B mRNA (PMID 27188386)
- [NOG protein co-treated with entinostat co-treated with dorsomorphin co-treated with 4-(5-benzo(1,3)dioxol-5-yl-4-pyridin-2-yl-1H-imidazol-2-yl)benzamide] results in increased expression of ABHD3 mRNA (PMID 27188386)
- [NOG protein co-treated with mercuric bromide co-treated with dorsomorphin co-treated with 4-(5-benzo(1,3)dioxol-5-yl-4-pyridin-2-yl-1H-imidazol-2-yl)benzamide] results in increased expression of ABHD3 mRNA (PMID 27188386)
- [NOG protein co-treated with p-Chloromercuribenzoic Acid co-treated with dorsomorphin co-treated with 4-(5-benzo(1,3)dioxol-5-yl-4-pyridin-2-yl-1H-imidazol-2-yl)benzamide] results in increased expression of ABHD3 mRNA (PMID 27188386)
- [NOG protein co-treated with Phenylmercuric Acetate co-treated with dorsomorphin co-treated with 4-(5-benzo(1,3)dioxol-5-yl-4-pyridin-2-yl-1H-imidazol-2-yl)benzamide] results in increased expression of ABHD3 mRNA (PMID 27188386)
- [NOG protein co-treated with Valproic Acid co-treated with dorsomorphin co-treated with 4-(5-benzo(1,3)dioxol-5-yl-4-pyridin-2-yl-1H-imidazol-2-yl)benzamide] results in increased expression of ABHD3 mRNA (PMID 27188386)
- [NOG protein co-treated with Valproic Acid co-treated with dorsomorphin co-treated with 4-(5-benzo(1,3)dioxol-5-yl-4-pyridin-2-yl-1H-imidazol-2-yl)benzamide] results in increased expression of ABHD5 mRNA (PMID 27188386)
- [NOG protein co-treated with Phenylmercuric Acetate co-treated with dorsomorphin co-treated with 4-(5-benzo(1,3)dioxol-5-yl-4-pyridin-2-yl-1H-imidazol-2-yl)benzamide] results in decreased expression of ABHD6 mRNA (PMID 27188386)
- [NOG protein co-treated with trichostatin A co-treated with dorsomorphin co-treated with 4-(5-benzo(1,3)dioxol-5-yl-4-pyridin-2-yl-1H-imidazol-2-yl)benzamide] results in decreased expression of ABHD6 mRNA (PMID 27188386)
- [NOG protein co-treated with Valproic Acid co-treated with dorsomorphin co-treated with 4-(5-benzo(1,3)dioxol-5-yl-4-pyridin-2-yl-1H-imidazol-2-yl)benzamide] results in decreased expression of ABHD6 mRNA (PMID 27188386)
- [LDN 193189 co-treated with 4-(5-benzo(1,3)dioxol-5-yl-4-pyridin-2-yl-1H-imidazol-2-yl)benzamide co-treated with FGF2 protein] results in increased expression of ABI2 protein (PMID 37664457)
- [NOG protein co-treated with Valproic Acid co-treated with dorsomorphin co-treated with 4-(5-benzo(1,3)dioxol-5-yl-4-pyridin-2-yl-1H-imidazol-2-yl)benzamide] results in decreased expression of ABI2 mRNA (PMID 27188386)
- [NOG protein co-treated with Phenylmercuric Acetate co-treated with dorsomorphin co-treated with 4-(5-benzo(1,3)dioxol-5-yl-4-pyridin-2-yl-1H-imidazol-2-yl)benzamide] results in decreased expression of ABL2 mRNA (PMID 27188386)
- [NOG protein co-treated with Valproic Acid co-treated with dorsomorphin co-treated with 4-(5-benzo(1,3)dioxol-5-yl-4-pyridin-2-yl-1H-imidazol-2-yl)benzamide] results in increased expression of ABLIM3 mRNA (PMID 27188386)
- [LDN 193189 co-treated with 4-(5-benzo(1,3)dioxol-5-yl-4-pyridin-2-yl-1H-imidazol-2-yl)benzamide co-treated with FGF2 protein] results in decreased expression of ABRACL protein (PMID 37664457)
- [NOG protein co-treated with Phenylmercuric Acetate co-treated with dorsomorphin co-treated with 4-(5-benzo(1,3)dioxol-5-yl-4-pyridin-2-yl-1H-imidazol-2-yl)benzamide] results in decreased expression of ABRAXAS1 mRNA (PMID 27188386)
- [NOG protein co-treated with trichostatin A co-treated with dorsomorphin co-treated with 4-(5-benzo(1,3)dioxol-5-yl-4-pyridin-2-yl-1H-imidazol-2-yl)benzamide] results in decreased expression of ABRAXAS1 mRNA (PMID 27188386)
- [NOG protein co-treated with Phenylmercuric Acetate co-treated with dorsomorphin co-treated with 4-(5-benzo(1,3)dioxol-5-yl-4-pyridin-2-yl-1H-imidazol-2-yl)benzamide] results in increased expression of ABTB2 mRNA (PMID 27188386)
- [NOG protein co-treated with Thimerosal co-treated with dorsomorphin co-treated with 4-(5-benzo(1,3)dioxol-5-yl-4-pyridin-2-yl-1H-imidazol-2-yl)benzamide] results in increased expression of ABTB3 mRNA (PMID 27188386)
- [NOG protein co-treated with trichostatin A co-treated with dorsomorphin co-treated with 4-(5-benzo(1,3)dioxol-5-yl-4-pyridin-2-yl-1H-imidazol-2-yl)benzamide] results in decreased expression of ABTB3 mRNA (PMID 27188386)
- [NOG protein co-treated with Valproic Acid co-treated with dorsomorphin co-treated with 4-(5-benzo(1,3)dioxol-5-yl-4-pyridin-2-yl-1H-imidazol-2-yl)benzamide] results in increased expression of ABTB3 mRNA (PMID 27188386)
- [NOG protein co-treated with Vorinostat co-treated with dorsomorphin co-treated with 4-(5-benzo(1,3)dioxol-5-yl-4-pyridin-2-yl-1H-imidazol-2-yl)benzamide] results in decreased expression of ABTB3 mRNA (PMID 27188386)
- [NOG protein co-treated with Phenylmercuric Acetate co-treated with dorsomorphin co-treated with 4-(5-benzo(1,3)dioxol-5-yl-4-pyridin-2-yl-1H-imidazol-2-yl)benzamide] results in increased expression of ACAA1 mRNA (PMID 27188386)
- [LDN 193189 co-treated with 4-(5-benzo(1,3)dioxol-5-yl-4-pyridin-2-yl-1H-imidazol-2-yl)benzamide co-treated with FGF2 protein] results in decreased expression of ACAA2 protein (PMID 37664457)
- [LDN 193189 co-treated with 4-(5-benzo(1,3)dioxol-5-yl-4-pyridin-2-yl-1H-imidazol-2-yl)benzamide co-treated with FGF2 protein] results in decreased expression of ACACA protein (PMID 37664457)
- [NOG protein co-treated with Phenylmercuric Acetate co-treated with dorsomorphin co-treated with 4-(5-benzo(1,3)dioxol-5-yl-4-pyridin-2-yl-1H-imidazol-2-yl)benzamide] results in decreased expression of ACACA mRNA (PMID 27188386)
- [NOG protein co-treated with Phenylmercuric Acetate co-treated with dorsomorphin co-treated with 4-(5-benzo(1,3)dioxol-5-yl-4-pyridin-2-yl-1H-imidazol-2-yl)benzamide] results in decreased expression of ACACB mRNA (PMID 27188386)
- [LDN 193189 co-treated with 4-(5-benzo(1,3)dioxol-5-yl-4-pyridin-2-yl-1H-imidazol-2-yl)benzamide co-treated with FGF2 protein] results in increased expression of ACAD9 protein (PMID 37664457)
- [NOG protein co-treated with Phenylmercuric Acetate co-treated with dorsomorphin co-treated with 4-(5-benzo(1,3)dioxol-5-yl-4-pyridin-2-yl-1H-imidazol-2-yl)benzamide] results in increased expression of ACADL mRNA (PMID 27188386)
- [LDN 193189 co-treated with 4-(5-benzo(1,3)dioxol-5-yl-4-pyridin-2-yl-1H-imidazol-2-yl)benzamide co-treated with FGF2 protein] results in increased expression of ACADM protein (PMID 37664457)
- [NOG protein co-treated with entinostat co-treated with dorsomorphin co-treated with 4-(5-benzo(1,3)dioxol-5-yl-4-pyridin-2-yl-1H-imidazol-2-yl)benzamide] results in increased expression of ACADSB mRNA (PMID 27188386)
- [NOG protein co-treated with p-Chloromercuribenzoic Acid co-treated with dorsomorphin co-treated with 4-(5-benzo(1,3)dioxol-5-yl-4-pyridin-2-yl-1H-imidazol-2-yl)benzamide] results in decreased expression of ACADSB mRNA (PMID 27188386)
- [NOG protein co-treated with Phenylmercuric Acetate co-treated with dorsomorphin co-treated with 4-(5-benzo(1,3)dioxol-5-yl-4-pyridin-2-yl-1H-imidazol-2-yl)benzamide] results in decreased expression of ACADSB mRNA (PMID 27188386)
- [LDN 193189 co-treated with 4-(5-benzo(1,3)dioxol-5-yl-4-pyridin-2-yl-1H-imidazol-2-yl)benzamide co-treated with FGF2 protein] results in increased expression of ACADVL protein (PMID 37664457)
- [NOG protein co-treated with entinostat co-treated with dorsomorphin co-treated with 4-(5-benzo(1,3)dioxol-5-yl-4-pyridin-2-yl-1H-imidazol-2-yl)benzamide] results in increased expression of ACAP1 mRNA (PMID 27188386)
- [LDN 193189 co-treated with 4-(5-benzo(1,3)dioxol-5-yl-4-pyridin-2-yl-1H-imidazol-2-yl)benzamide co-treated with FGF2 protein] results in increased expression of ACAT2 protein (PMID 37664457)
- [LDN 193189 co-treated with 4-(5-benzo(1,3)dioxol-5-yl-4-pyridin-2-yl-1H-imidazol-2-yl)benzamide co-treated with FGF2 protein] results in increased expression of ACBD7 protein (PMID 37664457)
- [NOG protein co-treated with Phenylmercuric Acetate co-treated with dorsomorphin co-treated with 4-(5-benzo(1,3)dioxol-5-yl-4-pyridin-2-yl-1H-imidazol-2-yl)benzamide] results in increased expression of ACE2 mRNA (PMID 27188386)
- [NOG protein co-treated with Vorinostat co-treated with dorsomorphin co-treated with 4-(5-benzo(1,3)dioxol-5-yl-4-pyridin-2-yl-1H-imidazol-2-yl)benzamide] results in decreased expression of ACKR1 mRNA (PMID 27188386)
- [NOG protein co-treated with Panobinostat co-treated with dorsomorphin co-treated with 4-(5-benzo(1,3)dioxol-5-yl-4-pyridin-2-yl-1H-imidazol-2-yl)benzamide] results in increased expression of ACKR3 mRNA (PMID 27188386)
- [NOG protein co-treated with Phenylmercuric Acetate co-treated with dorsomorphin co-treated with 4-(5-benzo(1,3)dioxol-5-yl-4-pyridin-2-yl-1H-imidazol-2-yl)benzamide] results in increased expression of ACKR3 mRNA (PMID 27188386)
- [NOG protein co-treated with trichostatin A co-treated with dorsomorphin co-treated with 4-(5-benzo(1,3)dioxol-5-yl-4-pyridin-2-yl-1H-imidazol-2-yl)benzamide] results in increased expression of ACKR3 mRNA (PMID 27188386)
- [NOG protein co-treated with Valproic Acid co-treated with dorsomorphin co-treated with 4-(5-benzo(1,3)dioxol-5-yl-4-pyridin-2-yl-1H-imidazol-2-yl)benzamide] results in increased expression of ACKR3 mRNA (PMID 27188386)
- [LDN 193189 co-treated with 4-(5-benzo(1,3)dioxol-5-yl-4-pyridin-2-yl-1H-imidazol-2-yl)benzamide co-treated with FGF2 protein] results in decreased expression of ACLY protein (PMID 37664457)
- [NOG protein co-treated with entinostat co-treated with dorsomorphin co-treated with 4-(5-benzo(1,3)dioxol-5-yl-4-pyridin-2-yl-1H-imidazol-2-yl)benzamide] results in increased expression of ACOX1 mRNA (PMID 27188386)
- [NOG protein co-treated with Phenylmercuric Acetate co-treated with dorsomorphin co-treated with 4-(5-benzo(1,3)dioxol-5-yl-4-pyridin-2-yl-1H-imidazol-2-yl)benzamide] results in increased expression of ACOX1 mRNA (PMID 27188386)
- [NOG protein co-treated with trichostatin A co-treated with dorsomorphin co-treated with 4-(5-benzo(1,3)dioxol-5-yl-4-pyridin-2-yl-1H-imidazol-2-yl)benzamide] results in increased expression of ACOX1 mRNA (PMID 27188386)
- [NOG protein co-treated with entinostat co-treated with dorsomorphin co-treated with 4-(5-benzo(1,3)dioxol-5-yl-4-pyridin-2-yl-1H-imidazol-2-yl)benzamide] results in increased expression of ACOXL mRNA (PMID 27188386)
- [LDN 193189 co-treated with 4-(5-benzo(1,3)dioxol-5-yl-4-pyridin-2-yl-1H-imidazol-2-yl)benzamide co-treated with FGF2 protein] results in increased expression of ACP1 protein (PMID 37664457)
- [LDN 193189 co-treated with 4-(5-benzo(1,3)dioxol-5-yl-4-pyridin-2-yl-1H-imidazol-2-yl)benzamide co-treated with FGF2 protein] results in increased expression of ACP2 protein (PMID 37664457)
- [NOG protein co-treated with mercuric bromide co-treated with dorsomorphin co-treated with 4-(5-benzo(1,3)dioxol-5-yl-4-pyridin-2-yl-1H-imidazol-2-yl)benzamide] results in increased expression of ACP3 mRNA (PMID 27188386)
- [NOG protein co-treated with Panobinostat co-treated with dorsomorphin co-treated with 4-(5-benzo(1,3)dioxol-5-yl-4-pyridin-2-yl-1H-imidazol-2-yl)benzamide] results in increased expression of ACP3 mRNA (PMID 27188386)
- [NOG protein co-treated with Valproic Acid co-treated with dorsomorphin co-treated with 4-(5-benzo(1,3)dioxol-5-yl-4-pyridin-2-yl-1H-imidazol-2-yl)benzamide] results in increased expression of ACP3 mRNA (PMID 27188386)
- [NOG protein co-treated with entinostat co-treated with dorsomorphin co-treated with 4-(5-benzo(1,3)dioxol-5-yl-4-pyridin-2-yl-1H-imidazol-2-yl)benzamide] results in increased expression of ACP5 mRNA (PMID 27188386)
- [NOG protein co-treated with Valproic Acid co-treated with dorsomorphin co-treated with 4-(5-benzo(1,3)dioxol-5-yl-4-pyridin-2-yl-1H-imidazol-2-yl)benzamide] results in increased expression of ACP5 mRNA (PMID 27188386)
- [NOG protein co-treated with Valproic Acid co-treated with dorsomorphin co-treated with 4-(5-benzo(1,3)dioxol-5-yl-4-pyridin-2-yl-1H-imidazol-2-yl)benzamide] results in decreased expression of ACRBP mRNA (PMID 27188386)
- [NOG protein co-treated with Valproic Acid co-treated with dorsomorphin co-treated with 4-(5-benzo(1,3)dioxol-5-yl-4-pyridin-2-yl-1H-imidazol-2-yl)benzamide] results in increased expression of ACSF2 mRNA (PMID 27188386)
- [NOG protein co-treated with Vorinostat co-treated with dorsomorphin co-treated with 4-(5-benzo(1,3)dioxol-5-yl-4-pyridin-2-yl-1H-imidazol-2-yl)benzamide] results in increased expression of ACSF2 mRNA (PMID 27188386)
- [NOG protein co-treated with entinostat co-treated with dorsomorphin co-treated with 4-(5-benzo(1,3)dioxol-5-yl-4-pyridin-2-yl-1H-imidazol-2-yl)benzamide] results in increased expression of ACSL1 mRNA (PMID 27188386)
- [NOG protein co-treated with mercuric bromide co-treated with dorsomorphin co-treated with 4-(5-benzo(1,3)dioxol-5-yl-4-pyridin-2-yl-1H-imidazol-2-yl)benzamide] results in increased expression of ACSL1 mRNA (PMID 27188386)
- [NOG protein co-treated with Panobinostat co-treated with dorsomorphin co-treated with 4-(5-benzo(1,3)dioxol-5-yl-4-pyridin-2-yl-1H-imidazol-2-yl)benzamide] results in increased expression of ACSL1 mRNA (PMID 27188386)
- [NOG protein co-treated with Phenylmercuric Acetate co-treated with dorsomorphin co-treated with 4-(5-benzo(1,3)dioxol-5-yl-4-pyridin-2-yl-1H-imidazol-2-yl)benzamide] results in increased expression of ACSL1 mRNA (PMID 27188386)
- [NOG protein co-treated with Valproic Acid co-treated with dorsomorphin co-treated with 4-(5-benzo(1,3)dioxol-5-yl-4-pyridin-2-yl-1H-imidazol-2-yl)benzamide] results in increased expression of ACSL1 mRNA (PMID 27188386)
- [LDN 193189 co-treated with 4-(5-benzo(1,3)dioxol-5-yl-4-pyridin-2-yl-1H-imidazol-2-yl)benzamide co-treated with FGF2 protein] results in decreased expression of ACSL3 protein (PMID 37664457)
- [NOG protein co-treated with trichostatin A co-treated with dorsomorphin co-treated with 4-(5-benzo(1,3)dioxol-5-yl-4-pyridin-2-yl-1H-imidazol-2-yl)benzamide] results in increased expression of ACSL4 mRNA (PMID 27188386)
- [LDN 193189 co-treated with 4-(5-benzo(1,3)dioxol-5-yl-4-pyridin-2-yl-1H-imidazol-2-yl)benzamide co-treated with EGF protein co-treated with FGF2 protein] results in increased expression of ACSL5 mRNA (PMID 34480604)
